# bZIP transcription factor complex, ATF3-FOS
Organism: Homo sapiens
Complex Portal accession: CPX-6477
Assembly: Heterodimer

Transcription factor complex which binds to a specific DNA consensus sequence to regulate transcription. The DNA recognition sequence depends on the composition of the bZIP dimer with the complex either binding to the preferred region of one of the partners or to a novel bZIP cognate site.

Properties: Dimerization is mediated by the basic leucine-zipper (bZIP) 60-80 amino acid domain, consisting of a highly conserved DNA binding basic region and a more diversified leucine zipper dimerization region. The latter domain adopts an alpha helical structure where leucine, or leucine-like, side chains line up on the same side of the helix and interact with the alpha helix of the leucine zipper of the other family member to enable dimer formation. DNA binding specificity appears to be linked to low-affinity binding sites which guide transcription factors to their cognate target sites.

Gene Ontology: RNA polymerase II transcription regulatory region sequence-specific DNA binding (GO:0000977); RNA polymerase II transcription regulator complex (GO:0090575); nucleus (GO:0005634); DNA-binding transcription factor activity, RNA polymerase II-specific (GO:0000981); regulation of transcription by RNA polymerase II (GO:0006357)

Components:
- FOS (Protein c-Fos, UniProt P01100), 1 copy
- ATF3 (Cyclic AMP-dependent transcription factor ATF-3, UniProt P18847), 1 copy

Evidence: physical interaction evidence used in manual assertion (ECO:0000353); intact:EBI-26587907
References: PMID 32922364, PMID 28186491, PMID 23661758